# ATP:(S)-4,5-dihydroxypentane-2,3-dione 5-phosphotransferase
KEGG reaction R11183

Equation
ATP + (S)-4,5-Dihydroxypentane-2,3-dione <=> ADP + (4S)-4-Hydroxy-5-phosphooxypentane-2,3-dione

Compounds
  ATP (C00002, C10H16N5O13P3)
  ADP (C00008, C10H15N5O10P2)
  (S)-4,5-Dihydroxypentane-2,3-dione (C11838, C5H8O4)
  (4S)-4-Hydroxy-5-phosphooxypentane-2,3-dione (C20959, C5H9O7P)

Substrate-product pairs
  ATP / ADP (RC00002)
  (S)-4,5-Dihydroxypentane-2,3-dione / (4S)-4-Hydroxy-5-phosphooxypentane-2,3-dione (RC00017)

Enzymes
  autoinducer-2 kinase (EC 2.7.1.189)

Orthologs
  autoinducer-2 kinase (lsrK, K11216): E. coli lsrK

Cross-references
  RHEA: 15380
